The Chromatin Bound Proteome (part 2 of 2)

Organism: Plasmodium falciparum 3D7
Source: Malaria Parasite Metabolic Pathways (MPMP)

Proteins in the map (part 2 of 2):
- PF3D7_1113400: ubiquitin domain-containing protein DSK2, putative
- PF3D7_1113500: GTP-binding protein, putative
- PF3D7_1113800: conserved Plasmodium membrane protein, unknown function
- PF3D7_1113900: mitogen-activated protein kinase 2
- PF3D7_1114400: rap protein, putative
- PF3D7_1114700: cyclin-dependent-like kinase clk3
- PF3D7_1115200: histone-lysine n-methyltransferase set7
- PF3D7_1115600: peptidyl-prolyl cis-trans isomerase
- PF3D7_1116300: peptidyl-prolyl cis-trans isomerase
- PF3D7_1116400: guanine nucleotide-exchange factor SEC12
- PF3D7_1117100: ubiquitin carboxyl-terminal hydrolase uch54
- PF3D7_1117700: GTP-binding nuclear protein RAN/TC4
- PF3D7_1117800: DNA mismatch repair protein MLH
- PF3D7_1118500: nucleolar protein 56, putative
- PF3D7_1119300: splicing factor U2AF small subunit, putative
- PF3D7_1119800: alternative splicing factor ASF-1, putative
- PF3D7_1119900: protein transport protein sec16, putative
- PF3D7_1121100: conserved Plasmodium protein, unknown function
- PF3D7_1121300: tyrosine kinase-like protein
- PF3D7_1121400: WD repeat-containing protein, putative
- PF3D7_1121700: ABC transporter F family member 2 protein GCN20
- PF3D7_1121900: 3-phosphoinositide-dependent protein kinase 1
- PF3D7_1122800: calcium-dependent protein kinase 6
- PF3D7_1123000: conserved Plasmodium protein, unknown function
- PF3D7_1123100: calcium-dependent protein kinase 7
- PF3D7_1123300: RING zinc finger protein, putative
- PF3D7_1123400: eukaryotic peptide chain release factor GTP-binding subunit, putative, erf3
- PF3D7_1123900: 13 kda ribonucleoprotein-associated protein, putative
- PF3D7_1124400: U6 snRNA-associated Sm-like protein LSm1, putative
- PF3D7_1124800: ribosome biogenesis regulatory protein, putative
- PF3D7_1125200: ubiquitin-like domain-containing protein, putative
- PF3D7_1125300: DNA-directed RNA polymerase
- PF3D7_1125500: small nuclear ribonucleoprotein Sm D1, putative
- PF3D7_1126700: conserved plasmodium protein, unknown function
- PF3D7_1126800: alternative splicing factor sr-mg, putative
- PF3D7_1126900: small nuclear ribonucleoprotein F, putative
- PF3D7_1127800: TFIIS central domain-containing protein, putative
- PF3D7_1128200: multiprotein bridging factor type 1, putative
- PF3D7_1128300: ATP-dependent 6-phosphofructokinase
- PF3D7_1128500: Fe-S cluster assembly factor hcf101, putative
- PF3D7_1128600: CCR4-NOT transcription complex subunit 2, putative
- PF3D7_1129500: A/G-specific adenine glycosylase, putative
- PF3D7_1130400: 26S protease regulatory subunit 6A, putative
- PF3D7_1130700: structural maintenance of chromosomes protein 1, putative
- PF3D7_1130800: armadillo repeat protein PF16, putative
- PF3D7_1131000: RNA-binding protein s1, putative
- PF3D7_1132000: ubiquitin-like protein, putative
- PF3D7_1132100: RNA-binding protein, putative
- PF3D7_1132300: nucleic acid binding protein, putative
- PF3D7_1132600: pre-mRNA-splicing factor 38A, putative
- PF3D7_1133700: FHA domain-containing protein, putative
- PF3D7_1133900: conserved Plasmodium protein, unknown function
- PF3D7_1134600: zinc finger protein, putative
- PF3D7_1134700: DNA-directed RNA polymerase I subunit RPA2, putative
- PF3D7_1136500: casein kinase 1
- PF3D7_1136600: conserved Plasmodium protein, unknown function
- PF3D7_1137400: UVB-resistance protein UVR8 homologue
- PF3D7_1138600: beta-catenin-like protein 1, putative
- PF3D7_1139100: RNA-binding protein, putative
- PF3D7_1139300: ap2 domain transcription factor ap2-g5, putative
- PF3D7_1139500: AAA family ATPase, putative
- PF3D7_1139900: ER membrane protein complex subunit 8, putative
- PF3D7_1140700: chromo domain-containing protein, putative
- PF3D7_1141300: apical polar ring protein apr1, putative
- PF3D7_1143300: DNA-directed RNA polymerases I and III subunit RPAC1, putative
- PF3D7_1143500
- PF3D7_1143800: oocyst capsule protein cap93
- PF3D7_1144600: transcription initiation factor IIF subunit beta, putative
- PF3D7_1144900: ras-related protein Rab-6
- PF3D7_1145100: coatomer subunit gamma, putative
- PF3D7_1145200: serine/threonine protein kinase, putative
- PF3D7_1145800: conserved Plasmodium protein, unknown function
- PF3D7_1146000: ribosome assembly protein 4, putative
- PF3D7_1146600: ooocyst rupture protein 1, putative
- PF3D7_1147800: membrane associated erythrocyte binding-like protein
- PF3D7_1148000: serine/threonine protein kinase, putative
- PF3D7_1201600: NIMA related kinase 3
- PF3D7_1202000: ATP-dependent DNA/RNA helicase PSH2
- PF3D7_1202400: peptidyl-prolyl cis-trans isomerase
- PF3D7_1202900: high mobility group protein B1
- PF3D7_1203000: origin recognition complex subunit 1
- PF3D7_1203700: nucleosome assembly protein
- PF3D7_1205100: O-phosphoseryl-tRNA(Sec) selenium transferase, putative
- PF3D7_1205500: zinc finger protein, putative
- PF3D7_1205800: high mobility group protein B3, putative
- PF3D7_1206600: DNA-directed RNA polymerase III subunit RPC2, putative
- PF3D7_1207000: conserved Plasmodium protein, unknown function
- PF3D7_1207500: RNA-binding protein, putative
- PF3D7_1209200: U6 snRNA-associated Sm-like protein LSm7, putative
- PF3D7_1209300: telomere repeat-binding zinc finger protein, putative
- PF3D7_1209900: ABC transporter B family member 7, putative, ABCB7
- PF3D7_1210400: general transcription factor 3C polypeptide 5, putative
- PF3D7_1211300: DNA helicase MCM8, putative
- PF3D7_1211600: lysine-specific histone demethylase 1, putative
- PF3D7_1211700: DNA replication licensing factor MCM5, putative
- PF3D7_1211800: polyubiquitin
- PF3D7_1212300: WD repeat-containing protein, putative
- PF3D7_1212900: bromodomain protein 2, putative
- PF3D7_1213700: DNA-directed RNA polymerases I, II, and III subunit RPABC3, putative
- PF3D7_1214200: histone-lysine n-methyltransferase SET5
- PF3D7_1215100: sun domain-containing protein, putative
- PF3D7_1215200: peptidyl-prolyl cis-trans isomerase
- PF3D7_1216900: DNA-binding chaperone, putative
- PF3D7_1217100: meiotic recombination protein SPO11, putative
- PF3D7_1217200: multiple rna-binding domain-containing protein 1
- PF3D7_1217300: GTP-binding protein ENGA
- PF3D7_1219700: raf kinase inhibitor
- PF3D7_1220100: pre-mRNA-processing factor 17, putative
- PF3D7_1220300: cell cycle associated protein, putative
- PF3D7_1221000: histone-lysine N-methyltransferase, H3 lysine-4 specific
- PF3D7_1222300: endoplasmin, putative
- PF3D7_1222400: AP2 domain transcription factor
- PF3D7_1222600: AP2 domain transcription factor AP-G
- PF3D7_1223300: DNA gyrase subunit A
- PF3D7_1223500: conserved Plasmodium protein, unknown function
- PF3D7_1223900: 50S ribosomal protein L24, putative
- PF3D7_1224300: polyadenylate-binding protein 1, putative
- PF3D7_1224500: histone chaperone ASF1
- PF3D7_1224900: splicing factor 3B subunit 6, putative
- PF3D7_1225200: DNA-binding protein, putative
- PF3D7_1225300: rRNA-processing protein fcf1, putative
- PF3D7_1225500: small subunit rRNA processing factor, putative
- PF3D7_1226600: proliferating cell nuclear antigen 2
- PF3D7_1226700: U3 small nucleolar RNA-interacting protein 2, putative
- PF3D7_1227400
- PF3D7_1227800: elongator complex protein 3, putative
- PF3D7_1228300: NIMA related kinase 1
- PF3D7_1228800: WD repeat-containing protein, putative
- PF3D7_1229000: conserved Plasmodium membrane protein, unknown function
- PF3D7_1230700: protein transport protein SEC13
- PF3D7_1230800: pre-mRNA-splicing regulator, putative, WTAP
- PF3D7_1230900: serine/threonine protein kinase RIO1, putative
- PF3D7_1231000: conserved Plasmodium protein, unknown function
- PF3D7_1231100: ras-related protein Rab-2
- PF3D7_1231500: mitosis protein dim1, putative
- PF3D7_1231600: pre-mRNA-splicing factor ATP-dependent RNA helicase PRP2, putative
- PF3D7_1233000: elongation factor G
- PF3D7_1234100: bromodomain protein 5
- PF3D7_1234800: splicing factor 3B subunit 3, putative
- PF3D7_1235300: CCR4-NOT transcription complex subunit 4, putative
- PF3D7_1235400: tetQ family GTPase, putative
- PF3D7_1235700: ATP synthase subunit beta, mitochondrial
- PF3D7_1235900: pre-mRNA-splicing factor SYF1, putative
- PF3D7_1236100: clustered-asparagine-rich protein
- PF3D7_1237600: periodic tryptophan protein 1, putative
- PF3D7_1237900: conserved Plasmodium protein, unknown function
- PF3D7_1238100: calcyclin binding protein, putative
- PF3D7_1238300: pre-mRNA-splicing factor CWC22, putative
- PF3D7_1238500: conserved Plasmodium protein, unknown function
- PF3D7_1238700: BTB/POZ domain-containing protein, putative
- PF3D7_1238900: protein kinase 2
- PF3D7_1239200: transcription factor with AP2 domain(s)
- PF3D7_1239700: ATP-dependent zinc metalloprotease FTSH 1
- PF3D7_1239800: conserved Plasmodium protein, unknown function
- PF3D7_1241100: polyadenylation factor subunit 2, putative
- PF3D7_1241700: replication factor C subunit 4, putative
- PF3D7_1243100: zinc finger protein, putative
- PF3D7_1243800: WD repeat-containing protein 82, putative
- PF3D7_1245100: kinesin-13, putative
- PF3D7_1245600: kinesin-15, putative
- PF3D7_1246600: pre-mRNA-splicing factor CWC26, putative
- PF3D7_1246800: signal recognition particle receptor subunit beta, putative
- PF3D7_1247000: F-box only protein 9 homolog, putative
- PF3D7_1247500: serine/threonine protein kinase, putative
- PF3D7_1247900: U3 small nucleolar RNA-associated protein 11, putative
- PF3D7_1248200: RNA-binding protein, putative
- PF3D7_1248900: 26S protease regulatory subunit 8, putative
- PF3D7_1249900: ribosomal RNA small subunit methyltransferase a2, putative
- PF3D7_1250000: rRNA-processing protein fcf2, putative
- PF3D7_1250700: transcription initiation factor iia subunit 2, putative
- PF3D7_1250800: DNA repair protein rhp16, putative
- PF3D7_1251000: Hsp20-like chaperone, putative
- PF3D7_1251200: coronin
- PF3D7_1251500: ATP-dependent RNA helicase drs1, putative
- PF3D7_1302600: deoxyhypusine hydroxylase
- PF3D7_1302700: ATP-dependent RNA helicase dhr1, putative
- PF3D7_1303100: methyltransferase, putative
- PF3D7_1303800: conserved Plasmodium protein, unknown function
- PF3D7_1303900: GINS complex, subunit Psf3
- PF3D7_1304000: condensin complex subunit 2, putative, caph
- PF3D7_1304100: DNA ligase I
- PF3D7_1304700: cyclin
- PF3D7_1304900: DNA-directed RNA polymerase II subunit RPB11, putative
- PF3D7_1305000: MCL1 domain-containing protein, putative
- PF3D7_1305200: AP2 domain transcription factor, putative
- PF3D7_1306400: 26S protease regulatory subunit 10B, putative; 26S proteasome AAA-ATPase subunit RPT4, putative
- PF3D7_1306900: U1 small nuclear ribonucleoprotein A, putative
- PF3D7_1307100: U3 small nucleolar RNA-associated protein 6, putative
- PF3D7_1307300: ATP-dependent RNA helicase dbp6
- PF3D7_1307600: DNA-directed RNA polymerase subunit alpha, putative
- PF3D7_1307800: centrosomal protein cep170, putative
- PF3D7_1308700
- PF3D7_1309000: conserved Plasmodium protein, unknown function
- PF3D7_1309300: U4/U6 small nuclear ribonucleoprotein PRP3, putative
- PF3D7_1309400: HORMA domain protein, putative
- PF3D7_1310600: ras-related protein Rab-5B secretory complex protein 61 alpha
- PF3D7_1310700: PhIL1-interacting protein PhIP
- PF3D7_1311100: meiosis-specific nuclear structural protein 1, putative
- PF3D7_1311200: transducin beta-like protein tbl1, putative
- PF3D7_1311500: 26S protease regulatory subunit 7, putative; 26S proteasome AAA-ATPase subunit RPT1, putative
- PF3D7_1312400: translation initiation factor IF-2, putative
- PF3D7_1313000: ubiquitin-like protein nedd8 Get5
- PF3D7_1314200: telomerase reverse transcriptase
- PF3D7_1314300: macro domain-containing protein, putative
- PF3D7_1314700: pinin/SDK/mema domain-containing protein, putative
- PF3D7_1314900: general transcription factor IIH subunit 2
- PF3D7_1315100: serine/threonine protein kinase PK9
- PF3D7_1315800: transcription factor MYB1
- PF3D7_1316000: protein kinase, putative
- PF3D7_1316500: pre-mRNA-processing factor 40, putative
- PF3D7_1317000: U4/U6.U5 tri-snRNP-associated protein 2, putative
- PF3D7_1317100: DNA replication licensing factor MCM4
- PF3D7_1317300: RNA-binding protein, putative
- PF3D7_1317900: nucleolar complex protein 4, putative
- PF3D7_1318400: structural maintenance of chromosomes protein 2
- PF3D7_1318700: protein aap4
- PF3D7_1318800: translocation protein SEC63
- PF3D7_1320400: type I signal peptidase
- PF3D7_1320600: ras-related protein Rab-11A
- PF3D7_1320700: conserved protein, unknown function
- PF3D7_1320900: RNA-binding protein, putative
- PF3D7_1321700: splicing factor 1
- PF3D7_1322100: set domain-containing protein 2
- PF3D7_1323300: acetyltransferase, GNAT family, putative
- PF3D7_1324300: conserved Plasmodium membrane protein, unknown function
- PF3D7_1324500: DEAD box helicase, putative
- PF3D7_1325000: U6 snRNA-associated Sm-like protein LSm6, putative
- PF3D7_1325400: crwn-like protein, putative
- PF3D7_1325900: conserved Plasmodium protein, unknown function
- PF3D7_1326300: RNA-binding protein, putative
- PF3D7_1327200: ribonuclease P protein subunit RPR2, putative
- PF3D7_1327700: regulator of nonsense transcripts 3B, putative
- PF3D7_1328800: transcriptional regulatory protein sir2a
- PF3D7_1329000: DNA-directed RNA polymerase III subunit RPC1, putative
- PF3D7_1329100: myosin F
- PF3D7_1329300: chromatin assembly factor 1 subunit, putative
- PF3D7_1330800: RNA-binding protein, putative
- PF3D7_1331100: DNA polymerase theta, putative
- PF3D7_1331300: signal peptidase complex catalytic subunit SEC11
- PF3D7_1332400
- PF3D7_1332600: DNA-(apurinic or apyrimidinic site) lyase 1
- PF3D7_1332700: ATP-dependent RNA helicase DBP8, putative
- PF3D7_1333600: U3 small nucleolar RNA-associated protein 4, putative
- PF3D7_1333700: histone H3-like centromeric protein CSE4
- PF3D7_1335300: reticulocyte binding protein 2 homologue b, ALKBH5
- PF3D7_1335400: reticulocyte binding protein 2 homologue a
- PF3D7_1335500: DNA replication complex gins protein, putative
- PF3D7_1335900: sporozoite surface protein 2 thrombospondin-related anonymous protein
- PF3D7_1336800: nuclear movement protein, putative
- PF3D7_1337100: protein kinase 6
- PF3D7_1337300: exoribonuclease, putative
- PF3D7_1337800: calcium-dependent protein kinase 5, CDPK5
- PF3D7_1338200: 60s ribosomal protein l6, putative
- PF3D7_1338900: serine/threonine protein kinase, putative
- PF3D7_1339700: conserved Plasmodium protein, unknown function
- PF3D7_1339800: mitotic-spindle organizing protein 1, putative
- PF3D7_1340500: conserved Plasmodium protein, unknown function
- PF3D7_1340700: ras-related protein Rab-11B
- PF3D7_1342900: ap2 domain transcription factor ap2-hs
- PF3D7_1343000: phosphoethanolamine N-methyltransferase
- PF3D7_1343300: cdt1-like protein, putative
- PF3D7_1343400: DNA repair protein RAD5, putative
- PF3D7_1343700: kelch protein K13
- PF3D7_1343900: U4/U6 small nuclear ribonucleoprotein PRP4, putative
- PF3D7_1344300: zinc finger protein, putative
- PF3D7_1346200: nuclear import protein MOG1, putative
- PF3D7_1347000: WD repeat-containing protein 92, putative
- PF3D7_1347100: DNA topoisomerase 3
- PF3D7_1347500: DNA/RNA-binding protein Alba 4
- PF3D7_1348200: step II splicing factor, putative
- PF3D7_1348300: elongation factor Tu, putative
- PF3D7_1348700: WD repeat-containing protein 16, putative
- PF3D7_1349800: GPN-loop GTPase, putative
- PF3D7_1350200: small nuclear ribonucleoprotein E, putative
- PF3D7_1350700: N6-adenine-specific methylase, putative
- PF3D7_1351900: conserved Plasmodium protein, unknown function
- PF3D7_1352100: ABC transporter B family member 6, putative, ABCB6
- PF3D7_1352600: protein kinase, putative
- PF3D7_1352700: intron-binding protein aquarius, putative
- PF3D7_1353300: conserved Plasmodium protein, unknown function
- PF3D7_1353400: Ran-binding protein, putative
- PF3D7_1355100: DNA replication licensing factor MCM6
- PF3D7_1355200: RAP protein, putative
- PF3D7_1355300: histone-lysine N-methyltransferase, putative
- PF3D7_1355800: splicing factor 3B subunit 5, putative
- PF3D7_1356600: regulator of chromosome condensation, putative
- PF3D7_1356800: serine/threonine protein kinase ark3, putative
- PF3D7_1356900: protein kinase 5
- PF3D7_1357000: elongation factor 1-alpha
- PF3D7_1357100: elongation factor 1-alpha
- PF3D7_1357500: DNA helicase, putative
- PF3D7_1358100: sas10 domain-containing protein, putative
- PF3D7_1358900: GTP-binding protein, putative
- PF3D7_1359200: high mobility group protein B4, putative
- PF3D7_1359400: Cugbp Elav-like family member 1
- PF3D7_1359800: ADP-ribosylation factor, putative
- PF3D7_1360100: RNA-binding protein, putative
- PF3D7_1360700: E3 SUMO-protein ligase PIAS, putative
- PF3D7_1360900: RNA-binding protein, putative
- PF3D7_1361900: proliferating cell nuclear antigen 1
- PF3D7_1362200: RuvB-like helicase 3
- PF3D7_1363200: bifunctional polynucleotide phosphatase/kinase
- PF3D7_1363400: polyubiquitin binding protein, putative
- PF3D7_1363500: CCR4 domain-containing protein 2, putative
- PF3D7_1364200
- PF3D7_1364300: pre-mRNA-splicing factor ATP-dependent RNA helicase PRP16
- PF3D7_1364800: DNA-directed RNA polymerases I, II, and III subunit RPABC1, putative
- PF3D7_1365600: DNA topoisomerase 6 subunit b, putative
- PF3D7_1365900: ubiquitin-60S ribosomal protein L40
- PF3D7_1367000: suppressor of kinetochore protein 1, putative
- PF3D7_1367100: U1 small nuclear ribonucleoprotein 70 kda homolog, putative
- PF3D7_1368100: 26S proteasome regulatory subunit RPN11, putative
- PF3D7_1368200: ABC transporter E family member 1, putative
- PF3D7_1368800: DNA repair endonuclease XPF, putative
- PF3D7_1369700: U2 small nuclear ribonucleoprotein A', putative
- PF3D7_1401900
- PF3D7_1402400: zinc finger protein, putative
- PF3D7_1402700: U2 snRNP-associated SURP motif-containing protein, putative
- PF3D7_1403100: condensin complex subunit 1, putative, capd2
- PF3D7_1403800: nuclear formin-like protein misfit, putative
- PF3D7_1404000: DNA-directed RNA polymerase II subunit RPB4, putative
- PF3D7_1404500: rRNA biogenesis protein RRP5, putative
- PF3D7_1404800: conserved Plasmodium protein, unknown function
- PF3D7_1405400: DNA mismatch repair protein, putative
- PF3D7_1405900: RNA-binding protein, putative
- PF3D7_1406000: RNA-binding protein 8a, putative
- PF3D7_1406200: conserved Plasmodium protein, unknown function
- PF3D7_1406500: WD repeat-containing protein 65, putative
- PF3D7_1406600: ATP-dependent Clp protease regulatory subunit Clpc, putative
- PF3D7_1407000: LCCL domain-containing protein
- PF3D7_1407300: pre-mRNA-splicing factor 38B, putative
- PF3D7_1408200: AP2 domain transcription factor AP2-G2
- PF3D7_1408400: FANCJ-like helicase, putative
- PF3D7_1409300: DNA damage-inducible protein 1
- PF3D7_1409800: CUGBP Elav-like family member 2
- PF3D7_1411400: plastid replication-repair enzyme
- PF3D7_1411500: conserved Plasmodium protein, unknown function
- PF3D7_1411600: GTP-binding protein protein obg1
- PF3D7_1411900: p1/s1 nuclease, putative
- PF3D7_1412300: nuclear transport factor 2, putative
- PF3D7_1412700: AAA family ATPase, putative
- PF3D7_1412800: peptide N-myristoyltransferase glycylpeptide N-tetradecanoyltransferase
- PF3D7_1414600: mRNA-capping enzyme subunit alpha
- PF3D7_1414800: small nuclear ribonucleoprotein-associated protein B, putative
- PF3D7_1415000: uracil-DNA glycosylase
- PF3D7_1415200: DNA-directed RNA polymerases I and III subunit RPAC2, putative
- PF3D7_1415800: ribosomal RNA small subunit methyltransferase a1
- PF3D7_1416300: n-acyl-phosphatidylethanolamine-hydrolyzing phospholipase d, putative
- PF3D7_1416800: lysine--tRNA ligase, putative
- PF3D7_1417200: CCR4-NOT transcription complex subunit not1, putative
- PF3D7_1417500: H/ACA ribonucleoprotein complex subunit 4, putative
- PF3D7_1417800: DNA replication licensing factor MCM2
- PF3D7_1418300: calmodulin, putative
- PF3D7_1418900: ATP-dependent RNA helicase DBP4, putative
- PF3D7_1419100: ATP-dependent RNA helicase ddx55
- PF3D7_1419600: conserved Plasmodium protein, unknown function
- PF3D7_1420000: splicing factor 3B subunit 4, putative
- PF3D7_1420400: glycine--tRNA ligase
- PF3D7_1421400: DNA-directed RNA polymerase III subunit RPC6, putative
- PF3D7_1422500: ERAD-associated E3 ubiquitin-protein ligase HRD1
- PF3D7_1423200: peptidyl-prolyl cis-trans isomerase
- PF3D7_1423600: calcium-dependent protein kinase, putative
- PF3D7_1425400: DEAD/DEAH box helicase, putative
- PF3D7_1426100: transcription factor btf3, putative
- PF3D7_1426500: ABC transporter G family member 2
- PF3D7_1427300: conserved Plasmodium protein, unknown function
- PF3D7_1427500: DNA mismatch repair protein MSH2, putative
- PF3D7_1428300: proliferation-associated protein 2g4, putative
- PF3D7_1428400: WD and tetratricopeptide repeats protein 1, putative
- PF3D7_1429200: AP2 domain transcription factor AP2-O3, putative
- PF3D7_1429800: coatamer beta subunit, putative
- PF3D7_1429900: ADP-dependent DNA helicase RecQ
- PF3D7_1431300: large subunit GTPase 1, putative
- PF3D7_1431500: mitogen-activated protein kinase 1
- PF3D7_1431700: 60S ribosomal protein L14, putative
- PF3D7_1432300: conserved Plasmodium protein, unknown function
- PF3D7_1433000: H/ACA ribonucleoprotein complex subunit 3, putative
- PF3D7_1433300: histone-binding protein rbbp7, putative,
- PF3D7_1434000: CCR4-associated factor 16, putative
- PF3D7_1434200: calmodulin
- PF3D7_1435600: conserved Plasmodium protein, unknown function
- PF3D7_1436500: GTP-binding protein, putative
- PF3D7_1436600: cGMP-dependent protein kinase
- PF3D7_1436900: histidine triad protein, putative
- PF3D7_1437000: N-acetyltransferase, putative
- PF3D7_1438500: cleavage and polyadenylation specificity factor subunit 3, putative
- PF3D7_1438700: DNA primase small subunit
- PF3D7_1438800: mRNA-binding protein PUF3
- PF3D7_1439100: DEAD/DEAH box helicase, putative
- PF3D7_1439300: SAD1/unc domain-containing protein, putative
- PF3D7_1439500: oocyst rupture protein 2, putative
- PF3D7_1440100: cohesin complex subunit, putative
- PF3D7_1441300: serine/threonine protein kinase, putative
- PF3D7_1441400: FACT complex subunit SSRP1, putative
- PF3D7_1441900: RNA polymerase II transcription factor B subunit 5, putative
- PF3D7_1442000: ADP-ribosylation factor, putative
- PF3D7_1442100: replication factor A protein 3, putative
- PF3D7_1443000: serine/threonine protein kinase
- PF3D7_1443300: U6 snRNA-associated Sm-like protein LSm5, putative
- PF3D7_1443400: WD repeat-containing protein, putative
- PF3D7_1443500: poly(A)-specific ribonuclease PARN, putative
- PF3D7_1443800: pre-mrna-splicing factor cwc24
- PF3D7_1443900: heat shock protein 90, putative
- PF3D7_1444200: EF-hand calcium-binding domain-containing protein, putative
- PF3D7_1444500: eukaryotic initiation factor 2alpha kinase 1
- PF3D7_1445200: ATP-dependent RNA helicase MAK5, putative
- PF3D7_1445400: protein serine/threonine kinase-1
- PF3D7_1445500
- PF3D7_1445600: RNA-binding protein, putative
- PF3D7_1445900: ATP-dependent RNA helicase ddx17
- PF3D7_1446500: Nup313
- PF3D7_1446600: centrin-2
- PF3D7_1447900: multidrug resistance protein 2, MDR2
- PF3D7_1448000: U3 small nucleolar RNA-associated protein 12, putative
- PF3D7_1448200: condensin-2 complex subunit g2
- PF3D7_1448300: conserved Plasmodium protein, unknown function
- PF3D7_1448500: conserved Plasmodium protein, unknown function
- PF3D7_1448800: Appr-1-p processing domain protein
- PF3D7_1449300: transcription factor IIIb subunit, putative
- PF3D7_1449400: crossover junction endonuclease MUS81, putative
- PF3D7_1449500: AP2 domain transcription factor, putative, AP2-O5
- PF3D7_1450000: serine/threonine protein kinase, putative
- PF3D7_1451100: elongation factor 2
- PF3D7_1451300: E3 SUMO-protein ligase NSE2, putative
- PF3D7_1451400: transcriptional regulatory protein sir2b
- PF3D7_1451500: pre-mRNA-splicing factor CWF18, putative
- PF3D7_1451700: calcineurin subunit B
- PF3D7_1451900: ribosome biogenesis protein TSR1, putative
- PF3D7_1452700: U1 snRNA associated protein, putative
- PF3D7_1453700: co-chaperone p23
- PF3D7_1454000: RNA-binding protein, putative
- PF3D7_1454300: snf1-related serine/threonine protein kinase kin
- PF3D7_1454400: aminopeptidase P
- PF3D7_1455500: AP-1 complex subunit gamma, putative
- PF3D7_1456000: AP2 domain transcription factorAP2-HC
- PF3D7_1456500: STAG domain-containing protein, putative
- PF3D7_1457700: large ribosomal subunit nuclear export factor, putative
- PF3D7_1458800: DNA-directed RNA polymerase III subunit RPC5, putative
- PF3D7_1459000: ATP-dependent RNA helicase DBP5
- PF3D7_1460100: FYVE and coiled-coil domain-containing protein
- PF3D7_1460400: ubiquitin carboxyl-terminal hydrolase isozyme L3
- PF3D7_1460700: 60S ribosomal protein L27
- PF3D7_1461200: U3 small nucleolar ribonucleoprotein protein IMP3, putative
- PF3D7_1461500
- PF3D7_1461600: splicing factor 3B subunit 2, putative
- PF3D7_1463200: replication factor C subunit 3, putative
- PF3D7_1463300: DNA polymerase alpha subunit B, putative
- PF3D7_1463400: DNA-directed RNA polymerase III subunit RPC4, putative
- PF3D7_1463700: cyclin 1
- PF3D7_1463800: ribosomal protein S6, mitochondrial, putative
- PF3D7_1464000: YL1 nuclear protein, putative
- PF3D7_1464900: ATP-dependent zinc metalloprotease FTSH, putative
- PF3D7_1467100: DNA-3-methyladenine glycosylase, putative
- PF3D7_1467500: DNA/RNA-binding protein KIN17, putative
- PF3D7_1467600: conserved Plasmodium protein, unknown function
- PF3D7_1467900: rab GTPase activator, putative
- PF3D7_1469300: pre-rRNA-processing protein pno1, putative
- PF3D7_1469700: mediator of RNA polymerase II transcription subunit 6, putative
- PF3D7_1469900: conserved Plasmodium protein, unknown function
- PF3D7_1470600: RAP21
- PF3D7_1471300: ckk domain-containing protein, putative
- PF3D7_1472000: pre-mRNA-splicing factor ISY1, putative
- PF3D7_1472200: histone deacetylase, putative
- PF3D7_1472700: DNA-directed RNA polymerase, alpha subunit, putative
- PF3D7_1473700: nucleoporin NUP116/NSP116, putative
- PF3D7_1473900: conserved Plasmodium protein, unknown function
- PF3D7_1474300: DNA repair metallo-beta-lactamase protein, putative
- PF3D7_1474500: splicing factor 3A subunit 1, putative
- PF3D7_1475000: mediator of RNA polymerase ii transcription subunit 31, putative
- PF3D7_1475600: bromodomain protein 4, putative, bdp4
- PF3D7_API02900: elongation factor Tu
- PF3D7_API04200: DNA-directed RNA polymerase subunit beta, putative
- PF3D7_API04300: DNA-directed RNA polymerase subunit beta, putative
- PF3D7_API04400: DNA-directed RNA polymerase subunit beta, putative
